Caption: Dietary restriction (DR) is associated with a decreased activity of the target of rapamycin (TOR) pathway which down regulates the level of protein synthesis, leading to a reduced fertility. DR induces an increase in the ribosomal loading of genes encoding for proteins participating to the electron transfer chain (ETC.) having shorter 5′UTRs, with lower GC content and lesser secondary structure than the average cell proteins. The increased expression of Complex I and Complex IV proteins results in an enhanced ETC functions and increased lifespan. Essential amino acid (EAA) supplementation, and in particular by methionine, in the presence of DR is associated with an of IIS–insulin/insulin-like growth factor (IGF) expression which counters the down-regulation of TOR activity and the negative effects on fertility while lifespan extension is maintained
Paper: Sideways glance: does dietary restriction promote longevity, though impairing fecundity? Not necessarily, if the diet has a correct nutrient balance. Sancia Gaetani, et al. Genes Nutr. 2010 Sep;5(3):183-187. PMC2935527, F1
Pathway figure: Dietary restriction (DR) is associated with a decreased activity of the target of rapamycin (TOR) pathway which down regulates the level of protein synthesis, leading to a reduced fertility
